One subsystem of hp26695 (BioModels MODEL2404260001), a genome-scale metabolic model of an unnamed organism: 25 reactions and 19 genes.
The model assigns no subsystems; reactions are grouped by the KEGG pathway of their KEGG reaction, so a group may be only a fragment of its pathway.

- S-Adenosyl-L-methionine + H+ => S-Adenosylmethioninamine + CO2 in the cytosol. Adenosylmethionine decarboxylase (EC 4.1.1.50), no gene assigned.
- S-Adenosylmethioninamine + Putrescine => 5-Methylthioadenosine + H+ + Spermidine in the cytosol. Spermidine synthase (EC 2.5.1.16), encoded by speE [HP0832].
- S-Adenosylmethioninamine + Spermidine => Spermine + 5-Methylthioadenosine + H+ in the cytosol. Spermine synthase (EC 2.5.1.16, 2.5.1.22), encoded by speE [HP0832].
- Carboxyspermidine + H+ <=> CO2 + Spermidine in the cytosol. Carboxynorspermidine decarboxylase (EC 4.1.1.-, 4.1.1.96), encoded by HP0020.
- L-Arginine + H+ => Agmatine + CO2 in the cytosol. Arginine decarboxylase (EC 4.1.1.19), encoded by HP0422.
- Agmatine + H2O => N-Carbamoylputrescine + Ammonium in the cytosol. Agmatine iminohydrolase (EC 3.5.3.12), encoded by HP0049.
- N-Carbamoylputrescine + 2 H2O + H+ => Bicarbonate + Ammonium + Putrescine in the cytosol. N-carbamoylputrescine amidohydrolase (EC 3.5.1.53), encoded by HP0757.
- Putrescine + H+ + L-Aspartate 4-semialdehyde + NADPH <=> H2O + NADP+ + Carboxyspermidine in the cytosol. Carboxyspermidine dehydrogenase (EC 1.5.1.-, 1.5.1.43), no gene assigned.
- L-Arginine + H2O => Ornithine + Urea in the cytosol. Arginase (EC 3.5.3.1), encoded by HP1399.
- 2-Oxoglutarate + Ornithine => L-Glutamate 5-semialdehyde + L-Glutamate in the cytosol. Ornithine transaminase (EC 2.6.1.13), no gene assigned.
- L-Glutamate 5-semialdehyde => 1-Pyrroline-5-carboxylate + H2O + H+ in the cytosol. L-glutamate 5-semialdehyde dehydratase (spontaneous), spontaneous (no gene).
- 1-Pyrroline-5-carboxylate + 2 H2O + NAD+ => L-Glutamate + H+ + NADH in the cytosol. 1-pyrroline-5-carboxylate dehydrogenase (EC 1.5.1.12), encoded by HP0056.
- ATP C10H12N5O13P3 + L-Glutamate + Ammonium => ADP C10H12N5O10P2 + L-Glutamine + H+ + Phosphate in the cytosol. Glutamine synthetase (EC 6.3.1.2), encoded by glnA [HP0512].
- L-Glutamine + H2O => L-Glutamate + Ammonium in the cytosol. Glutaminase (EC 3.5.1.2, 3.5.1.38, 6.3.5.4, 6.3.5.5), encoded by pyrG [HP0349].
- L-Glutamate + H2O + NADP+ <=> 2-Oxoglutarate + H+ + NADPH + Ammonium in the cytosol. Glutamate dehydrogenase (NADP) (EC 1.4.1.3, 1.4.1.4), encoded by gdhA [HP0380].
- L-Glutamate 5-semialdehyde + H2O + NAD+ => L-Glutamate + 2 H+ + NADH in the cytosol. PUTA3 (EC 1.2.1.88, 1.5.1.12), encoded by HP0056.
- H2O + 2 H+ + Urea => CO2 + 2 Ammonium in the cytosol. Urease (EC 3.5.1.5), encoded by ureH [HP0067] and ureG [HP0068] and ureF [HP0069] and ureE [HP0070] and ureI [HP0071] and ureB [HP0072] and ureA [HP0073].
- NADP+ + L-Proline => 1-Pyrroline-5-carboxylate + 2 H+ + NADPH in the cytosol. Pyrroline-5-carboxylate reductase (EC 1.5.1.2), encoded by proC [HP1158].
- FAD + L-Proline => 1-Pyrroline-5-carboxylate + FADH2 + H+ in the cytosol. Proline dehydrogenase (EC 1.5.99.8), encoded by HP0056.
- N Methylhydantoin + ATP C10H12N5O13P3 + 2 H2O => N Carbamoylsarcosine + ADP C10H12N5O10P2 + Phosphate + 2 H+ in the cytosol. N methylhydantoinase  ATP hydrolysing (EC 3.5.2.14), encoded by HP0695.
- L 4 Hydroxyglutamate semialdehyde + NAD+ + H2O <=> L erythro 4 Hydroxyglutamate + NADH + 2 H+ in the cytosol. 4HGLSD (EC 1.5.1.12, 1.5.99.8), encoded by HP0056.
- L 1 Pyrroline 3 hydroxy 5 carboxylate + 2 H+ + NADPH => Trans 4 Hydroxy L proline + NADP+ in the cytosol. L hydroxyproline reductase  NADP (EC 1.5.1.2), encoded by proC [HP1158].
- Trans 4 Hydroxy L proline + NAD+ => L 1 Pyrroline 3 hydroxy 5 carboxylate + 2 H+ + NADH in the cytosol. Trans-4-Hydroxy-L-proline:NAD+ 5-oxidoreductase Arginine and proline metabolism EC:1.5.1.2, encoded by HP0056.
- L 1 Pyrroline 3 hydroxy 5 carboxylate + 2 H2O + NAD+ => L erythro 4 Hydroxyglutamate + H+ + NADH in the cytosol. L-1-pyrroline-3-hydroxy-5-carboxylate dehydrogenase (EC 1.5.1.12), encoded by HP0056.
- L 1 Pyrroline 3 hydroxy 5 carboxylate + H2O + H+ <=> L 4 Hydroxyglutamate semialdehyde in the cytosol. PHCHGS, no gene assigned.

Subsystem: Arginine and proline metabolism